Vorinostat
Mus musculus, Comparative Toxicogenomics Database, MeSH D000077337

Vorinostat results in decreased expression of mRNA:
- Brip1, Cdc25c, Ddb2, Fancc, Fancg, Lig1, Mif, Msh2, Ogg1, Pttg1, Rad17, Rad18, Rad51c, Rev1, Smc1a, Topbp1, Trp53, Ung, Xpa, Xrcc1 (PMID 32512035)

Vorinostat results in increased expression of mRNA:
- Cd2, Cd52, Cd69, Cd74, H2-Aa, H2-Ab1, H2-Eb1, Igfbp2, Sla, Slamf9 (PMID 26941288)
- Bax, Gadd45a, Parp1 (PMID 32512035)
- Bmal1, Cry1, Cry2 (PMID 29229235)
- Hand1, Hand2 (PMID 24857828)
- Grn (PMID 21454553)

Vorinostat results in decreased expression of protein:
- Ogg1, Trp53, Xrcc1 (PMID 32512035)
- Ccnd1, Elavl1 (PMID 22749963)

Vorinostat results in increased expression of protein:
- Gadd45a (PMID 32512035)
- Grn (PMID 21454553)

Vorinostat results in decreased expression of:
- Ccne1 (PMID 23686769)

Vorinostat results in decreased susceptibility to protein:
- Egf (PMID 22749963)

Vorinostat affects the expression of mRNA:
- Per2 (PMID 29229235)

Interactions in context:
- ABCB1A protein affects the transport of Vorinostat (PMID 23922875)
- ABCG2 protein affects the transport of Vorinostat (PMID 23922875)
- Vorinostat analog inhibits the reaction [Isoproterenol results in increased expression of ACTA2 mRNA] (PMID 38735590)
- Vorinostat analog inhibits the reaction [Isoproterenol results in increased expression of ACTA2 protein] (PMID 38735590)
- ABT-737 inhibits the reaction [BCL2 protein results in decreased susceptibility to Vorinostat] (PMID 19060243)
- BCL2 protein results in decreased susceptibility to Vorinostat (PMID 19060243)
- ABT-737 inhibits the reaction [BCL2L1 protein results in decreased susceptibility to Vorinostat] (PMID 19060243)
- BCL2L1 protein results in decreased susceptibility to Vorinostat (PMID 19060243)
- BCL2L2 protein results in decreased susceptibility to Vorinostat (PMID 19060243)
- Vorinostat inhibits the reaction [amyloid beta-protein (1-42) results in decreased expression of BDNF mRNA] (PMID 36870467)
- Vorinostat inhibits the reaction [amyloid beta-protein (1-42) results in decreased expression of BDNF protein] (PMID 36870467)
- Vorinostat inhibits the reaction [EGF protein results in increased expression of CCND1 protein] (PMID 22749963)
- Vorinostat results in decreased expression of and results in decreased stability of CCND1 mRNA (PMID 22749963)
- CDKN1C protein results in increased susceptibility to [(+)-JQ1 compound co-treated with Vorinostat] (PMID 26390243)
- [(+)-JQ1 compound co-treated with Vorinostat] affects the expression of CDKN1C mRNA (PMID 26390243)
- [(+)-JQ1 compound co-treated with Vorinostat] affects the expression of CDKN1C protein (PMID 26390243)
- Vorinostat analog inhibits the reaction [Isoproterenol results in increased expression of COL1A1 mRNA] (PMID 38735590)
- Vorinostat analog inhibits the reaction [Isoproterenol results in increased expression of COL1A1 protein] (PMID 38735590)
- Vorinostat inhibits the reaction [amyloid beta-protein (1-42) results in decreased phosphorylation of CREB1 protein] (PMID 36870467)
- [Dasatinib co-treated with Vorinostat] results in decreased phosphorylation of CRKL protein (PMID 17020995)
- Alcohols promotes the reaction [Vorinostat results in increased expression of HAND1 mRNA] (PMID 24857828)
- Vorinostat promotes the reaction [Alcohols results in increased expression of HAND1 mRNA] (PMID 24857828)
- Alcohols promotes the reaction [Vorinostat results in increased expression of HAND2 mRNA] (PMID 24857828)
- Vorinostat promotes the reaction [Alcohols results in increased expression of HAND2 mRNA] (PMID 24857828)
- Vorinostat analog inhibits the reaction [Isoproterenol results in increased expression of HDAC1 mRNA] (PMID 38735590)
- Vorinostat analog inhibits the reaction [Isoproterenol results in increased expression of HDAC1 protein] (PMID 38735590)
- Vorinostat analog inhibits the reaction [Isoproterenol results in increased expression of HDAC6 mRNA] (PMID 38735590)
- Vorinostat analog inhibits the reaction [Isoproterenol results in increased expression of HDAC6 protein] (PMID 38735590)
- Vorinostat inhibits the reaction [[lipopolysaccharide, Escherichia coli O111 B4 co-treated with IFNG protein] results in increased expression of NOS2 mRNA] (PMID 26718586)
- Vorinostat promotes the reaction [[lipopolysaccharide, Escherichia coli O111 B4 co-treated with IFNG protein] results in increased expression of IL1B mRNA] (PMID 26718586)
- Vorinostat promotes the reaction [[lipopolysaccharide, Escherichia coli O111 B4 co-treated with IFNG protein] results in increased expression of IL6 mRNA] (PMID 26718586)
- Vorinostat analog inhibits the reaction [Isoproterenol results in increased expression of IL6 mRNA] (PMID 38735590)
- Vorinostat analog inhibits the reaction [Isoproterenol results in increased expression of IL6 protein] (PMID 38735590)
- MCL1 protein results in decreased susceptibility to Vorinostat (PMID 19060243)
- Vorinostat analog inhibits the reaction [Isoproterenol results in increased expression of TGFB1 mRNA] (PMID 38735590)
- Vorinostat analog inhibits the reaction [Isoproterenol results in increased expression of TNF mRNA] (PMID 38735590)
- Vorinostat analog inhibits the reaction [Isoproterenol results in increased expression of TNF protein] (PMID 38735590)

Effects on cell and tissue processes:
- Vorinostat results in increased alpha-tubulin acetylation, in Macrophages, Cell Line (PMID 26718586)
- [ABT-737 inhibits the reaction [BCL2L1 protein results in decreased susceptibility to Vorinostat]] which results in increased apoptotic DNA fragmentation, in B-Lymphocytes, Tumor Cells, Cultured (PMID 19060243)
- [ABT-737 inhibits the reaction [BCL2 protein results in decreased susceptibility to Vorinostat]] which results in increased apoptotic DNA fragmentation, in B-Lymphocytes, Tumor Cells, Cultured (PMID 19060243)
- [BCL2L1 protein results in decreased susceptibility to Vorinostat] which results in decreased apoptotic DNA fragmentation, in B-Lymphocytes, Tumor Cells, Cultured (PMID 19060243)
- [BCL2 protein results in decreased susceptibility to Vorinostat] which results in decreased apoptotic DNA fragmentation, in B-Lymphocytes, Tumor Cells, Cultured (PMID 19060243)
- [ABT-737 inhibits the reaction [BCL2L1 protein results in decreased susceptibility to Vorinostat]] which results in increased apoptotic process, in B-Lymphocytes, Tumor Cells, Cultured (PMID 19060243)
- [ABT-737 inhibits the reaction [BCL2 protein results in decreased susceptibility to Vorinostat]] which results in increased apoptotic process, in B-Lymphocytes, Tumor Cells, Cultured (PMID 19060243)
- BCL2L1 protein inhibits the reaction [Vorinostat results in increased apoptotic process], in B-Lymphocytes, Tumor Cells, Cultured (PMID 19060243)
- [BCL2L1 protein results in decreased susceptibility to Vorinostat] which results in decreased apoptotic process, in B-Lymphocytes, Tumor Cells, Cultured (PMID 19060243)
- BCL2L2 protein inhibits the reaction [Vorinostat results in increased apoptotic process], in B-Lymphocytes, Tumor Cells, Cultured (PMID 19060243)
- BCL2 protein inhibits the reaction [Vorinostat results in increased apoptotic process], in B-Lymphocytes, Tumor Cells, Cultured (PMID 19060243)
- [BCL2 protein results in decreased susceptibility to Vorinostat] which results in decreased apoptotic process, in B-Lymphocytes, Tumor Cells, Cultured (PMID 19060243)
- [Dasatinib co-treated with Vorinostat] results in increased apoptotic process, in B-Lymphocytes, Tumor Cells, Cultured (PMID 17020995)
- MCL1 protein inhibits the reaction [Vorinostat results in increased apoptotic process], in B-Lymphocytes, Tumor Cells, Cultured (PMID 19060243)
- Vorinostat affects apoptotic process, in Bone Marrow Cells (PMID 32512035)
- [Vorinostat co-treated with tozasertib] results in increased apoptotic process, in K562 Cells (PMID 18829489)
- Vorinostat promotes the reaction [(+)-JQ1 compound inhibits the reaction [[KRAS mutant form co-treated with TRP53 mutant form] results in decreased apoptotic process]], in Pancreatic Ducts (PMID 26390243)
- Vorinostat results in increased apoptotic process, in B-Lymphocytes, Tumor Cells, Cultured (PMID 19060243)
- Vorinostat results in increased apoptotic process, in Lung, Cell Line, Tumor (PMID 23686769)
- Vorinostat promotes the reaction [LY 379268 results in decreased behavioral response to formalin induced pain] (PMID 25406541)
- Vorinostat results in decreased C-5 methylation of cytosine, in Bone Marrow Cells (PMID 32512035)
- Vorinostat inhibits the reaction [amyloid beta-protein (1-42) results in decreased cAMP-dependent protein kinase activity], in Hippocampus (PMID 36870467)
- Vorinostat inhibits the reaction [amyloid beta-protein (1-42) results in decreased cAMP-dependent protein kinase activity], in Prefrontal Cortex (PMID 36870467)
- Vorinostat inhibits the reaction [[amyloid beta-protein (1-42) affects cAMP metabolic process] which results in decreased abundance of Cyclic AMP], in Hippocampus (PMID 36870467)
- Vorinostat inhibits the reaction [[amyloid beta-protein (1-42) affects cAMP metabolic process] which results in decreased abundance of Cyclic AMP], in Prefrontal Cortex (PMID 36870467)
- Vorinostat inhibits the reaction [TNFSF11 protein results in increased cell differentiation], in Osteoclasts, Cell Line (PMID 16377638)
- Vorinostat promotes the reaction [(+)-JQ1 compound inhibits the reaction [[KRAS mutant form co-treated with TRP53 mutant form] results in increased cell population proliferation]], in Pancreatic Ducts (PMID 26390243)
- Vorinostat results in decreased cell population proliferation, in NIH 3T3 Cells (PMID 20060208)
- Vorinostat results in decreased cell population proliferation, in Lung, Cell Line, Tumor (PMID 23686769)
- Vorinostat results in increased cellular response to DNA damage stimulus, in Bone Marrow Cells (PMID 32512035)
- Vorinostat results in increased histone acetylation, in Lung, Cell Line, Tumor (PMID 23686769)
- Alcohols promotes the reaction [Vorinostat results in increased histone acetyltransferase activity], in Embryonic Structures, Heart (PMID 24857828)
- Vorinostat promotes the reaction [Alcohols results in increased histone acetyltransferase activity], in Embryonic Structures, Heart (PMID 24857828)
- Vorinostat results in increased histone acetyltransferase activity, in Embryonic Structures, Heart (PMID 24857828)
- Vorinostat inhibits the reaction [amyloid beta-protein (1-42) results in increased histone deacetylase activity], in Hippocampus (PMID 36870467)
- Vorinostat inhibits the reaction [amyloid beta-protein (1-42) results in increased histone deacetylase activity], in Prefrontal Cortex (PMID 36870467)
- Vorinostat inhibits the reaction [SPHK2 gene mutant form results in increased histone deacetylase activity], in Brain, Hippocampus (PMID 24859201)
- Vorinostat inhibits the reaction [amyloid beta-protein (1-42) results in decreased histone H3 acetylation], in Hippocampus (PMID 36870467)
- Vorinostat inhibits the reaction [amyloid beta-protein (1-42) results in decreased histone H3 acetylation], in Prefrontal Cortex (PMID 36870467)
- Vorinostat results in decreased histone H3 deacetylation, in Hepatocytes, Cell Line, Tumor (PMID 29229235)
- Vorinostat results in decreased histone H3 deacetylation, in NIH 3T3 Cells (PMID 29229235)
- Alcohols promotes the reaction [Vorinostat results in increased histone H3-K14 acetylation], in Embryonic Structures, Heart (PMID 24857828)
- Vorinostat promotes the reaction [Alcohols results in increased histone H3-K14 acetylation], in Embryonic Structures, Heart (PMID 24857828)
- Vorinostat results in increased histone H3-K14 acetylation, in Embryonic Structures, Heart (PMID 24857828)
- Vorinostat inhibits the reaction [amyloid beta-protein (1-42) results in decreased histone H4 acetylation], in Hippocampus (PMID 36870467)
- Vorinostat inhibits the reaction [amyloid beta-protein (1-42) results in decreased histone H4 acetylation], in Prefrontal Cortex (PMID 36870467)
- Vorinostat results in decreased histone H4 deacetylation, in Hepatocytes, Cell Line, Tumor (PMID 29229235)
- Vorinostat results in decreased histone H4 deacetylation, in NIH 3T3 Cells (PMID 29229235)
- Vorinostat results in decreased lymphocyte activation, in T-Lymphocytes (PMID 18347343)
- Vorinostat results in increased micronucleus organization, in Bone Marrow Cells, Erythrocytes (PMID 32512035)
- Vorinostat results in increased negative regulation of hh target transcription factor activity, in NIH 3T3 Cells (PMID 30818834)
- Vorinostat promotes the reaction [[lipopolysaccharide, Escherichia coli O111 B4 co-treated with IFNG protein] results in increased positive regulation of NIK/NF-kappaB signaling], in Macrophages, Cell Line (PMID 26718586)
- Vorinostat analog inhibits the reaction [Isoproterenol results in increased positive regulation of reactive oxygen species biosynthetic process], in Heart (PMID 38735590)
- Vorinostat inhibits the reaction [Vitamin A results in increased positive regulation of retinoic acid receptor signaling pathway], in Embryo, Mammalian, Fibroblasts, Cell Line (PMID 30818834)
- [ABT-737 inhibits the reaction [BCL2L1 protein results in decreased susceptibility to Vorinostat]] which results in decreased regulation of mitochondrial membrane potential, in B-Lymphocytes, Tumor Cells, Cultured (PMID 19060243)
- [ABT-737 inhibits the reaction [BCL2 protein results in decreased susceptibility to Vorinostat]] which results in decreased regulation of mitochondrial membrane potential, in B-Lymphocytes, Tumor Cells, Cultured (PMID 19060243)
- BCL2L1 protein inhibits the reaction [Vorinostat results in decreased regulation of mitochondrial membrane potential], in B-Lymphocytes, Tumor Cells, Cultured (PMID 19060243)
- BCL2L2 protein inhibits the reaction [Vorinostat results in decreased regulation of mitochondrial membrane potential], in B-Lymphocytes, Tumor Cells, Cultured (PMID 19060243)
- BCL2 protein inhibits the reaction [Vorinostat results in decreased regulation of mitochondrial membrane potential], in B-Lymphocytes, Tumor Cells, Cultured (PMID 19060243)
- MCL1 protein inhibits the reaction [Vorinostat results in decreased regulation of mitochondrial membrane potential], in B-Lymphocytes, Tumor Cells, Cultured (PMID 19060243)
- Vorinostat results in decreased regulation of mitochondrial membrane potential, in B-Lymphocytes, Tumor Cells, Cultured (PMID 19060243)
